SynGO synapse annotation of Ptprd
GO-CAM causal activity model. Organism: Rattus norvegicus.
Rationale: Splice inserts in the Ig domains of LAR, PTPδ, and PTPσ differentially regulate SALM5 binding. LAR-RPTPs mediate SALM5-dependent presynaptic differentiation.. Experimental description: Materials and Methods Mixed-culture assay Briefly, primary hippocampal neuron cultures at DIV 9/10 prepared from E18-19 rat hippocampi were cocultured with HEK293T cells. DNA constructs and antibodies For Myc tagging of SALMs, the epitope was inserted between aa 16 and 17 of mouse SALM3 and aa 19 and 20 of mouse SALM5, respectively, in pGW1 (British Biotechnology). The Myc epitope of SALM5-Ecto-pDis was replaced with stop codon to generate N-terminally HA-tagged soluble SALM5-Ecto. For LAR-IgFN14-Fc, Ig1-3 + FN1-4 of LAR (aa 1-699) were subcloned into pFc-N1 (modified pEGFP-N1 in which EGFP was replaced with human Fc). The following LAR-RPTP deletion variants were subcloned into pDisplay (Invitrogen): human LAR-Ig (aa 17-308), human LAR-Ig-A-B+ and LAR-Ig- A+B+ (aa 30-318), human PTPδ-Ig (aa 21-309), human PTPσ-Ig (aa 30-318). For LAR-Ig-Fc, the signal peptide of Ig-kappa and the Ig domains of LAR were subcloned into pFc-N1. Myc-SALM5 deletion variants were subcloned region into GW1: Myc-SALM5-ΔLRR (Δaa 20-285), Myc-SALM5-ΔIg (Δaa 299-364), Myc-SALM5-ΔFNIII (Δaa 408-495). Splice variants of the Ig domains of LAR-RPTPs were subcloned into pDisplay. Full-length mouse PTPσ, PTPδ, and LAR have been previously described: PTPσ-A-B--CFP, PTPσ-A+B--CFP, PTPσ-A-B+-CFP, PTPσ-A+B+-CFP33, PTPδ-A-B-, PTPδ-A+B-, PTPδ-A-B+, PTPδ-A+B+, LAR- A-B-, LAR- A+B-, LAR- A-B+, and LAR- A+B+ in pcDNA3 vector.

Annotated activities:
1. activity of Ptprd [cell-based assay, confocal microscopy, immunodetection assay, over expression analysis: PMID 27225731]
   part of: synaptic membrane adhesion (occurs in hippocampal formation) [PMID 27225731]

Gene products: Ptprd